Enzyme: D-arabinose 1-dehydrogenase (NAD+)
EC 1.1.1.116
Class: Oxidoreductases > Acting on the CH-OH group of donors > With NAD+ or NADP+ as acceptor
Systematic name: D-arabinose:NAD+ 1-oxidoreductase
Also called: NAD+-pentose-dehydrogenase; arabinose(fucose)dehydrogenase

[Reaction]
- D-arabinose + NAD+ = D-arabinono-1,4-lactone + NADH + H+

[Reactions in KEGG]
- D-Arabinose + NAD+ <=> D-Arabinono-1,4-lactone + NADH + H+ (R01574)

[Substrates]
- D-arabinose; NAD+

[Products]
- D-arabinono-1,4-lactone; NADH; H+

[Pathways]
- Ascorbate and aldarate metabolism (map00053)
- Metabolic pathways (map01100)

[Orthologs]
- D-arabinose 1-dehydrogenase (ARA2, K00062): budding yeast ARA2

[History]
- EC 1.1.1.116 created 1972

[References]
- PALLERONI NJ and DOUDOROFF M. Metabolism of carbohydrates by Pseudomonas saccharophila. III. Oxidation of D-arabinose. J Bacteriol 74:180-5 (1957) PMID:13475218
- Schiwara HW et al. [Sugar dehydrogenases in mammalian liver. I. Differentiation of various sugar dehydrogenases from pig liver by disc electrophoresis and ion exchange chromatography] Hoppe Seylers Z Physiol Chem 349:1575-81 (1968) PMID:4393642
